# dethiobiotin:sulfur sulfurtransferase
KEGG reaction R01078

Equation
Dethiobiotin + Sulfur donor + 2 S-Adenosyl-L-methionine + 2 e- + 2 H+ <=> Biotin + 2 L-Methionine + 2 5'-Deoxyadenosine

Compounds
- S-Adenosyl-L-methionine (C00019, C15H22N6O5S)
- L-Methionine (C00073, C5H11NO2S)
- H+ (C00080, H)
- Biotin (C00120, C10H16N2O3S)
- Dethiobiotin (C01909, C10H18N2O3)
- 5'-Deoxyadenosine (C05198, C10H13N5O3)
- e- (C05359)
- Sulfur donor (C17023)

Substrate-product pairs
- S-Adenosyl-L-methionine / L-Methionine (RC00021)
- Biotin / Dethiobiotin (RC00441)

Pathways
- Biotin metabolism (map00780)
- Metabolic pathways (map01100)
- Biosynthesis of cofactors (map01240)

Modules
- Biotin biosynthesis, pimeloyl-ACP/CoA => biotin (M00123)
- Biotin biosynthesis, BioI pathway, long-chain-acyl-ACP => pimeloyl-ACP => biotin (M00573)
- Biotin biosynthesis, BioW pathway, pimelate => pimeloyl-CoA => biotin (M00577)
- Biotin biosynthesis, BioU pathway, pimeloyl-ACP/CoA => biotin (M00950)

Enzymes
- biotin synthase (EC 2.8.1.6)

Orthologs
- biotin synthase (bioB, K01012): budding yeast BIO2; Arabidopsis BIO2; E. coli bioB

Comment
- the reactant sulfur is not elemental sulfur, but it may be from the enzyme itself ([2Fe-2S] iron-sulfur centre)
- multi-step reaction

Cross-references
- RHEA: 22063
